Curated chemical-gene interactions, Comparative Toxicogenomics Database
Organism: Danio rerio

Interactions in context:
- PNPLA6 protein results in increased metabolism of the compound (PMID 33483753)
- tri-o-cresyl phosphate inhibits the reaction [PNPLA6 protein results in increased metabolism of the compound] (PMID 33483753)
- triparacresyl phosphate inhibits the reaction [PNPLA6 protein results in increased metabolism of the compound] (PMID 33483753)

Compound: phenyl valerate (MeSH C049867)
